A compound

[Properties]
  Formula: C22H32O3
  Exact mass: 344.2351
  Mol weight: 344.4877

This compound is 17-Methylandrosta-4,6-diene-3beta,17beta-diol 3-acetate.
KEGG compound C14954

[Cross-references]
  PubChem: 17395952
  ChEBI: 79478
  NIKKAJI: J2.790.784I
